The Endoplasmic Reticulum Junction-forming protein (Lunapark) Family (TC 8.A.109)

Transporter Classification Database family. Class 8: Accessory Factors Involved in Transport; subclass 8.A: Auxiliary transport proteins. 8 transport systems.

8.A.109.1.1  The ER junction-forming protein, Lunapark, LNP1 of 278 aas and possibly 2 N-terminal TMSs or 4 TMSs in a 2 + 2 arrangement with two N-terminal and 2 more C-terminal (Chen et al. 2012). LNP1 aids in membrane fusion and maintenance of the endoplasmic reticulum (Casey et al. 2015). Works in conjunction with the ER shaping proteins (reticulons RTN1 and RTN2 (TC# 8.A.102), YOP1), and in antagonism to SEY1 to maintain the network in a dynamic equilibrium. May counterbalance SEY1-directed polygon formation by promoting polygon loss through ring closure (Chen et al. 2012).
Example: LNP1 of Saccharomyces cerevisiae
Protein: LNP1 (P38878) - Endoplasmic reticulum junction formation protein lunapark - Saccharomyces cerevisiae (strain ATCC 204508 / S288c) (Baker's yeast) - 2 TMS - Endoplasmic reticulum membrane / Multi-pass membrane protein

8.A.109.1.2  Uncharacterized zinc_ribbon_10 domain-containing protein of 266 aas and 2 TM
Example: UP of Cyberlindnera jadinii (Torula yeast) (Candida utilis)
Protein: XP_020073160.1 - hypothetical protein CYBJADRAFT_170584 - Cyberlindnera jadinii NRRL Y-1542 - 2 TMS

8.A.109.1.3  Uncharacterized protein of 266 aas and 2 TMSs
Example: UP of Aspergillus candidus
Protein: XP_024674408.1 - hypothetical protein BDW47DRAFT_101037 - Aspergillus candidus - 2 TMS

8.A.109.1.4  Uncharacterized protein of 378 aas and 2 TMSs
Example: UP of Diplocarpon rosae
Protein: PBP26616.1 - putative Protein lunapark-B - Diplocarpon rosae - 2 TMS

8.A.109.1.5  The Endoplasmic Reticular (ER) three way tubular junctions, consisting of three known proteins, TMCC3, Atlastin-2 and Lunapark (Wisesa et al. 2019). See family description for details regarding TMCC3. Atlastin-2 is a GTPase, tethering membranes through formation of trans-homooligomers and mediating homotypic fusion of ER membranes. It functions in ER tubular network biogenesis (Hu et al. 2009, Wang et al. 2016). Lunapark (LNPK, LNP), with 2 TMSs, is an ER-shaping membrane protein that plays a role in determining ER morphology (Breuss et al. 2018). It is involved in the stabilization of nascent three-way ER tubular junctions within the ER network (Moriya et al. 2013, Shemesh et al. 2014, Chen et al. 2015, Wang et al. 2016). It may also play a role as a curvature-stabilizing protein within the three-way ER tubular junction network (Shemesh et al. 2014). It may also be involved in limb development as well as central nervous system development (Breuss et al. 2018). A longer homolog (see TC# 8.A.1109.1.6) with 653 aas and 2 C-terminal TMSs (TMCC1). TMCC1 is upregulated in gliomas, and its overexpression indicates a poor prognosis for disease oucome. Knockdown of TMCC1 inhibited cell proliferation and induced apoptosis. TMCC1 induces cell migration and invasion by promoting the epithelial-mesenchymal transition (EMT) (Gao et al. 2022). Translation of secretome mRNAs occurs preferentially near lysosomes on ER marked by the ER junction-associated protein, Lunapark. Knockdown of Lunapark reduces the extent of secretome mRNA translation without affecting translation of other mRNAs (Choi et al. 2023).
Example: The ER-TJ complex of Homo sapiens, consisting of: TMCC3, 477 aas with 2 C-terminal TMSs, Q9ULS5. Atlastin-2, 583 aas with two C-terminal TMSs, Q8NHH9; see family 1.G.5. Lunapark, 428 aas with two N-terminal TMSs, Q9C0E8; see family 8.A.109.
Proteins: TMCC3 (Q9ULS5) - Transmembrane and coiled-coil domain protein 3 - Homo sapiens (Human) - 2 TMS; ATL2 (Q8NHH9) - Atlastin-2 - Homo sapiens (Human) - 2 TMS - Endoplasmic reticulum membrane / Multi-pass membrane protein; LNPK (Q9C0E8) - Endoplasmic reticulum junction formation protein lunapark - Homo sapiens (Human) - 2 TMS

8.A.109.1.6  TMCC1 (Transmembrane and coiled-coil domains protein 1) of 653 aas and 2 C-terminal TMSs. It is 52% similar to Lunapark of 428 aas and 2 TMSs near the N-terminus of the protein. It is an ER membrane protein that promotesER-associated endosome fission and localizes to contact sites between the endoplasmic reticulum and endosomes to promote recruitment of the ER to endosome tubules for fission (Hoyer et al. 2018).Endosome membrane fission of early and late endosomes is essential to separate regions destined for lysosomal degradation from carriers to be recycled to the plasma membrane.
Example: TMCC1 of Homo sapiens
Protein: TMCC1 (O94876) - Transmembrane and coiled-coil domains protein 1 - Homo sapiens (Human) - 2 TMS - Endoplasmic reticulum membrane / Multi-pass membrane protein

8.A.109.2.1  Lunapark LNP1 of 408 aas and 2 N-terminal TMSs. Kriechbaumer et al. 2018 identified two Arabidopsis LNP homologues and investigated their subcellular localization via confocal microscopy and potential function in shaping the ER network using protein-protein interaction assays and mutant analysis. They showed that AtLNP1 overexpression in tobacco leaf epidermal cells mainly labels cisternae in the ER network, whereas AtLNP2 labels the whole ER. Overexpression of LNP proteins resulted in an increased abundance of ER cisternae. AtLNP1 and AtLNP2 appear to be involved in determining the network morphology of the plant ER, possibly by regulating the formation of ER cisternae (Kriechbaumer et al. 2018).
Example: LNP1 of Arabidopsis thaliana
Protein: At2g24330 (Q9ZQ34) - Uncharacterized protein At2g24330 - Arabidopsis thaliana (Mouse-ear cress) - 2 TMS

8.A.109.2.2  At LNP2 of 409 aas and 2 N-terminal TMSs (Kriechbaumer et al. 2018).
Example: LNP2 of Arabidopsis thaliana (Mouse-ear cress)
Protein: Q8L766 - At4g31080 - Arabidopsis thaliana (Mouse-ear cress) - 2 TMS